Pathway figure: Dual anticancer role of metformin: an old drug regulating AMPK dependent/independent pathways in metabolic, oncogenic/tumorsuppresing and immunity context
Paper: Dual anticancer role of metformin: an old drug regulating AMPK dependent/independent pathways in metabolic, oncogenic/tumorsuppresing and immunity context. Maja S Misirkic Marjanovic, et al. Am J Cancer Res. 2021;11(11):5625-5643. PMC8640802, F2

Caption: AMPK-dependent effect of metformin on evident oncogenes and tumor suppressor genes. Oncogenic MAPK pathway (red molecules) and tumor suppressors (light pink molecules) described in review are marked. Green arrows represent activation, while red lines show inhibitory interaction. Red squared boxes represent inhibition of pointed signaling regulation.
